# Lapatinib ditosylate (USAN)
KEGG drug D04024
Also called: Lapatinib tosilate hydrate (JAN); Lapatinib ditosylate monohydrate; Tykerb (TN); Tyverb (TN)

[Properties]
Formula: C29H26ClFN4O4S. (C7H8O3S)2. H2O
Exact mass: 942.1841
Mol weight: 943.48

[Efficacy]
Antineoplastic, Receptor tyrosine kinase inhibitor

[Diseases]
Breast cancer (HER2 overexpressing)

[Targets]
EGFR
ERBB2* (HER2, CD340) [HSA_VAR:2064v1]

[Pathways of the targets]
MAPK signaling pathway (hsa04010)
ErbB signaling pathway (hsa04012)
Pathways in cancer (hsa05200)
Breast cancer (hsa05224)

[Networks]
Breast cancer (nt06270)

[Metabolism]
Enzyme: CYP3A4, CYP3A5; CYP2C19, CYP2C8
Transporter: ABCB1, ABCG2

[Class]
Antineoplastic
DG01918  Tyrosine kinase inhibitor
DG01917  Receptor tyrosine kinase inhibitor
DG03158  HER2 inhibitor
Metabolizing enzyme substrate
DG02918  CYP2C8 substrate
DG01639  CYP2C19 substrate
DG01633  CYP3A/CYP3A4 substrate
DG02913  CYP3A4 substrate
DG02925  CYP3A5 substrate
Transporter substrate
DG01665  ABCB1 substrate
DG01913  ABCG2 substrate

[Classification]
Anatomical Therapeutic Chemical (ATC) classification > L ANTINEOPLASTIC AND IMMUNOMODULATING AGENTS > L01 ANTINEOPLASTIC AGENTS > L01E PROTEIN KINASE INHIBITORS > L01EH Human epidermal growth factor receptor 2 (HER2) tyrosine kinase inhibitors > L01EH01 Lapatinib
USP drug classification > Antineoplastics > Molecular Target Inhibitors > Multitargeted Kinase Inhibitors, HER2 > Lapatinib
Therapeutic category of drugs in Japan > 4  Agents affecting cellular function > 42  Antineoplastics > 429  Miscellaneous > 4291  Other Antitumors
Drug groups > Antineoplastic > DG01918  Tyrosine kinase inhibitor > DG01917  Receptor tyrosine kinase inhibitor > DG03158  HER2 inhibitor > DG00715  Lapatinib
Drug groups > Metabolizing enzyme substrate > DG02918  CYP2C8 substrate > DG00715  Lapatinib
Drug groups > Metabolizing enzyme substrate > DG01639  CYP2C19 substrate > DG00715  Lapatinib
Drug groups > Metabolizing enzyme substrate > DG01633  CYP3A/CYP3A4 substrate > DG02913  CYP3A4 substrate > DG00715  Lapatinib
Drug groups > Metabolizing enzyme substrate > DG02925  CYP3A5 substrate > DG00715  Lapatinib
Drug groups > Transporter substrate > DG01665  ABCB1 substrate > DG00715  Lapatinib
Drug groups > Transporter substrate > DG01913  ABCG2 substrate > DG00715  Lapatinib
Target-based classification of drugs > Protein kinases > Receptor tyrosine kinases (RTK) > EGFR family > EGFR
Target-based classification of drugs > Protein kinases > Receptor tyrosine kinases (RTK) > EGFR family > ERBB2* (HER2, CD340) [HSA_VAR:2064v1]
New drug approvals in the USA [br08319.html] > New molecular entities and new therapeutic biological products
New drug approvals in Europe [br08329.html] > European public assessment reports (EPAR) authorised medicine
New drug approvals in Japan [br08318.html] > Drugs with new active ingredients
New drug approvals in the USA, Europe and Japan [br08328.html] > Approval dates by FDA, EMA and PMDA
Drug metabolizing enzymes and transporters [br08309.html] > Drug metabolizing enzymes
Drug metabolizing enzymes and transporters [br08309.html] > Drug transporters
Pharmacogenomic biomarkers [br08341.html] > Somatic variations in targeted cancer therapies
Pharmacogenomic biomarkers [br08341.html] > Polymorphisms and mutations affecting drug response

[Comment]
Therapeutic category: 4291
ATC code: L01EH01
Chemical structure group: DG00715
Product (DG00715): D04024<JP/US>

[Cross-references]
CAS: 388082-78-8
PubChem: 17398008
ChEBI: 192581
LigandBox: D04024
